Regulon: IscR regulon
Species: Burkholderia pseudomallei K96243
Database: RegPrecise 3
Biological process: Iron-sulfur cluster biogenesis
Effector: Iron-sulfur cluster redox state
Regulator family: Rrf2
Regulator locus tag: BPSL2290
Regulog: IscR - Burkholderia
Regulator type: Transcription factor
Regulation mode: activator (repressor)
Size: 8 genes in 1 operons
Method: comparative genomics reconstruction; positions are relative to the first gene's start codon

Regulated operons:
- iscR-iscS-iscU-iscA-hscB-hscA-fdx-yfhJ. Sites: ATACTTGACTAAATTGGTCAAATAT at -69 (score 7.5); ATACTTGACCAAAATCGTCAAGATT at -42 (score 7.8). Genes: iscR (BPSL2290): Iron-sulfur cluster regulator IscR; iscS (BPSL2289): Cysteine desulfurase (EC 2.8.1.7), IscS subfamily; iscU (BPSL2288): Iron-sulfur cluster assembly scaffold protein IscU; iscA (BPSL2287): Iron binding protein IscA for iron-sulfur cluster assembly; hscB (BPSL2286): Chaperone protein HscB; hscA (BPSL2285): Chaperone protein HscA; fdx (BPSL2284): Ferredoxin, 2Fe-2S type, ISC system; yfhJ (BPSL2283): putative Fe-S cluster assembly protein.
